URI transport in Acinetobacter baumannii AYE
Subsystem of Curated model of A. baumannii AYE (BioModels MODEL2406250007), a genome-scale metabolic model of Acinetobacter baumannii AYE. It holds 1 reaction.

- H+ [extracellular space] + Uridine [extracellular space] => H+ [cytosol] + Uridine [cytosol]. Uridine transport in via proton symport, no gene assigned.